(R)-acetoin:NAD+ oxidoreductase
KEGG reaction R02855

Equation:
(R)-Acetoin + NAD+ <=> Diacetyl + NADH + H+

Compounds:
  NAD+ (C00003, C21H28N7O14P2)
  NADH (C00004, C21H29N7O14P2)
  H+ (C00080, H)
  Diacetyl (C00741, C4H6O2)
  (R)-Acetoin (C00810, C4H8O2)

Substrate-product pairs:
  NAD+ / NADH (RC00001)
  Diacetyl / (R)-Acetoin (RC00205)

Pathways:
  Butanoate metabolism (map00650)

Enzymes:
  diacetyl reductase [(R)-acetoin forming] (EC 1.1.1.303)

Orthologs:
  (R,R)-butanediol dehydrogenase / meso-butanediol dehydrogenase / diacetyl reductase (BDH, butB, K00004): budding yeast BDH1, BDH2
  meso-butanediol dehydrogenase / (S,S)-butanediol dehydrogenase / diacetyl reductase (butA, budC, K03366)
